Candidate Homo sapiens genes, from OCR of the figure and alias matching: EP300, CA9, JUN, EGLN3, CREB1, ARNT, VHL, P4HB, HIF1A, EGLN1, ASPH, VEGFA, EDN1, EPAS1, CUL2, HSP90AA1, LDHA
Candidate Mus musculus genes, from OCR of the figure and alias matching: Ep300, Jun, Egln3, Creb1, Arnt, Vhl, P4hb, Hif1a, Egln1, Asph, Vegfa, Edn1, Epas1, Cul2, Hsp90aa1, Ldha

Caption: (a) Condition-specific dependency network (CDN) for indisulam for drug-sensitive cell lines. (b) CDN for indisulam for drug-insensitive cell lines. (c) Evidence network for the indisulam – HIF1A drug-mediator pair.
Paper: DIFFERENTIAL PATHWAY DEPENDENCY DISCOVERY ASSOCIATED WITH DRUG RESPONSE ACROSS CANCER CELL LINES . GIL SPEYER, et al. Pac Symp Biocomput. ;22:497-508. PMC5180601, F6
Pathway figure: Condition-specific dependency network (CDN) for indisulam for drug-sensitive cell lines
